Mutation-inactivated AVP to AVP-V2R-PKA signaling pathway
KEGG network element N00916, Homo sapiens
Type: Variant

[Definition]
AVP* // AVPR2 -> GNAS -> ADCY3/6/9 -> cAMP -> PKA -> AQP2

[Steps]
1) AVP* has lost its interaction with AVPR2.
2) AVPR2 activates GNAS.
3) GNAS activates ADCY3/6/9 (ADCY3, ADCY6, ADCY9).
4) ADCY3/6/9 leads to cAMP (3', 5'-Cyclic AMP).
5) cAMP activates PKA (PRKACA+PRKACB+PRKACG).
6) PKA activates AQP2.

[Variants]
551v1 (AVP*)  AVP mutation

[Metabolites]
3',5'-Cyclic AMP (C00575)

[Genes]
AVP; arginine vasopressin (GeneID 551)
AVPR2; arginine vasopressin receptor 2 (GeneID 554)
GNAS; GNAS complex locus (GeneID 2778)
ADCY3; adenylate cyclase 3 (GeneID 109)
ADCY6; adenylate cyclase 6 (GeneID 112)
ADCY9; adenylate cyclase 9 (GeneID 115)
PRKACA; protein kinase cAMP-activated catalytic subunit alpha (GeneID 5566)
PRKACB; protein kinase cAMP-activated catalytic subunit beta (GeneID 5567)
PRKACG; protein kinase cAMP-activated catalytic subunit gamma (GeneID 5568)
AQP2; aquaporin 2 (GeneID 359)

[Network maps]
AVP signaling (nt06326)

[Diseases]
Neurohypophyseal diabetes insipidus (NPDI) (H00253)

[References]
Rutishauser J et al. Genetic forms of neurohypophyseal diabetes insipidus. Best Pract Res Clin Endocrinol Metab 30:249-62 (2016) doi:10.1016/j.beem.2016.02.008
Babey M et al. Familial forms of diabetes insipidus: clinical and molecular characteristics. Nat Rev Endocrinol 7:701-14 (2011) doi:10.1038/nrendo.2011.100
